RHEA:71771: 2 Cu(+) + NADP(+) + H(+) = 2 Cu(2+) + NADPH

Left side:
- 2 x Cu(+) [copper(1+)]: CHEBI:49552; formula Cu, charge 1; SMILES [Cu+]
- NADP(+) [NADP(3−)]: CHEBI:58349; formula C21H25N7O17P3, charge -3; SMILES NC(=O)c1ccc[n+]([C@@H]2O[C@H](COP(=O)([O-])OP(=O)([O-])OC[C@H]3O[C@@H](n4cnc5c(N)ncnc54)[C@H](OP(=O)([O-])[O-])[C@@H]3O)[C@@H](O)[C@H]2O)c1
- H(+) [hydron]: CHEBI:15378; formula H, charge 1; SMILES [H+]
Right side:
- 2 x Cu(2+) [copper(2+)]: CHEBI:29036; formula Cu, charge 2; SMILES [Cu+2]
- NADPH [NADPH(4−)]: CHEBI:57783; formula C21H26N7O17P3, charge -4; SMILES NC(=O)C1=CN([C@@H]2O[C@H](COP(=O)([O-])OP(=O)([O-])OC[C@H]3O[C@@H](n4cnc5c(N)ncnc54)[C@H](OP(=O)([O-])[O-])[C@@H]3O)[C@@H](O)[C@H]2O)C=CC1
Reaction SMILES (left to right): [Cu+].[Cu+].NC(=O)C1=CC=C[N+]([C@@H]2O[C@H](COP(=O)([O-])OP(=O)([O-])OC[C@H]3O[C@@H](N4C=NC5=C4N=CN=C5N)[C@H](OP(=O)([O-])[O-])[C@@H]3O)[C@@H](O)[C@H]2O)=C1.[H+]>>[Cu+2].[Cu+2].NC(=O)C1=CN([C@@H]2O[C@H](COP(=O)([O-])OP(=O)([O-])OC[C@H]3O[C@@H](N4C=NC5=C4N=CN=C5N)[C@H](OP(=O)([O-])[O-])[C@@H]3O)[C@@H](O)[C@H]2O)C=CC1
Status: approved, chemically balanced.
Cross-references: MetaCyc RXN3O-9888

Enzymes curated in Swiss-Prot (8 proteins, 3 organisms):
- Mus musculus (Mouse): Steap2, Metalloreductase STEAP2 (Q8BWB6; physiological direction right-to-left; experimental; PMID:16609065); Steap3, Metalloreductase STEAP3 (Q8CI59; physiological direction right-to-left; experimental; PMID:16609065); Steap4, Metalloreductase STEAP4 (Q923B6; physiological direction right-to-left; experimental; PMID:16609065)
- Rattus norvegicus (Rat): Steap4, Metalloreductase STEAP4 (Q4V8K1; physiological direction right-to-left; experimental; PMID:23733181); Steap3, Metalloreductase STEAP3 (Q5RKL5; physiological direction right-to-left; by similarity)
- Homo sapiens (Human): STEAP3, Metalloreductase STEAP3 (Q658P3; physiological direction right-to-left; by similarity); STEAP4, Metalloreductase STEAP4 (Q687X5; physiological direction right-to-left; by similarity; PMID:30337524); STEAP2, Metalloreductase STEAP2 (Q8NFT2; physiological direction right-to-left; by similarity)

Literature: PMID:16609065
